L-valine biosynthesis in Methylococcus capsulatus (strain ATCC 33009 / NCIMB 11132 / Bath)

Class: Amino-acid biosynthesis

Sub-pathway: L-valine from pyruvate
Step 2 of 4: Ketol-acid reductoisomerase (NADP(+)), gene ilvC (MCA2272), UniProt Q605K9, EC 1.1.1.86
  (2R)-2,3-dihydroxy-3-methylbutanoate + NADP(+) = (2S)-2-acetolactate + NADPH + H(+) [RHEA:22068]
  (2R,3R)-2,3-dihydroxy-3-methylpentanoate + NADP(+) = (S)-2-ethyl-2-hydroxy-3-oxobutanoate + NADPH + H(+) [RHEA:13493]
  Cofactors: Mg(2+)
  Evidence for the pathway: by sequence model
Step 3 of 4: Dihydroxy-acid dehydratase, gene ilvD (MCA2082), UniProt Q606D6, EC 4.2.1.9
  (2R)-2,3-dihydroxy-3-methylbutanoate => 3-methyl-2-oxobutanoate + H2O [RHEA:24809]
  (2R,3R)-2,3-dihydroxy-3-methylpentanoate => (S)-3-methyl-2-oxopentanoate + H2O [RHEA:27694]
  Cofactors: [2Fe-2S] cluster, Mg(2+)
  Function: Functions in the biosynthesis of branched-chain amino acids. Catalyzes the dehydration of (2R,3R)-2,3-dihydroxy-3-methylpentanoate (2,3-dihydroxy-3-methylvalerate) into 2-oxo-3-methylpentanoate (2-oxo-3-methylvalerate) and of (2R)-2,3-dihydroxy-3-methylbutanoate (2,3-dihydroxyisovalerate) into 2-oxo-3-methylbutanoate (2-oxoisovalerate), the penultimate precursor to L-isoleucine and L-valine, respectively.
  Evidence for the pathway: by sequence model
